caffeic acid 3-O-methyltransferase / acetylserotonin O-methyltransferase / flavone 3'-O-methyltransferase
KEGG ortholog K13066
Symbol: COMT
EC: 2.1.1.68, 2.1.1.4, 2.1.1.42

Reactions catalysed:
  S-Adenosyl-L-methionine + 5-Hydroxyferulic acid <=> S-Adenosyl-L-homocysteine + Sinapate (R02379)
  S-Adenosyl-L-methionine + N-Acetylserotonin <=> S-Adenosyl-L-homocysteine + Melatonin (R03130)
  S-Adenosyl-L-methionine + Caffeate <=> S-Adenosyl-L-homocysteine + Ferulate (R03366)
  Caffeic aldehyde + S-Adenosyl-L-methionine <=> Coniferyl aldehyde + S-Adenosyl-L-homocysteine (R06574)
  Caffeyl alcohol + S-Adenosyl-L-methionine <=> Coniferyl alcohol + S-Adenosyl-L-homocysteine (R06575)
  5-Hydroxyconiferaldehyde + S-Adenosyl-L-methionine <=> Sinapoyl aldehyde + S-Adenosyl-L-homocysteine (R06576)
  5-Hydroxyconiferyl alcohol + S-Adenosyl-L-methionine <=> Sinapyl alcohol + S-Adenosyl-L-homocysteine (R06577)
  S-Adenosyl-L-methionine + Luteolin <=> S-Adenosyl-L-homocysteine + Chrysoeriol (R03587)

Pathways:
  Tryptophan metabolism (map00380)
  Phenylpropanoid biosynthesis (map00940)
  Flavone and flavonol biosynthesis (map00944)
  Metabolic pathways (map01100)
  Biosynthesis of secondary metabolites (map01110)

Modules:
  Monolignol biosynthesis, phenylalanine/tyrosine => monolignol (M00039)
  Melatonin biosynthesis, plants, tryptophan => serotonin => melatonin (M00936)

Functional classification:
  Enzymes > 2. Transferases > 2.1  Transferring one-carbon groups > 2.1.1  Methyltransferases > 2.1.1.4  acetylserotonin O-methyltransferase
  Enzymes > 2. Transferases > 2.1  Transferring one-carbon groups > 2.1.1  Methyltransferases > 2.1.1.42  flavone 3'-O-methyltransferase
  Enzymes > 2. Transferases > 2.1  Transferring one-carbon groups > 2.1.1  Methyltransferases > 2.1.1.68  caffeate O-methyltransferase

Genes in model organisms:
  Arabidopsis thaliana (thale cress): OMT1
  Oryza sativa japonica (Japanese rice): COMT

Cross-references:
  COG: COG0500
  GO: 0047763 0017096 0102822

References:
  Zubieta C et al. Structural basis for the modulation of lignin monomer methylation by caffeic acid/5-hydroxyferulic acid 3/5-O-methyltransferase. Plant Cell 14:1265-77 (2002) doi:10.1105/tpc.001412
  Byeon Y et al. Caffeic acid O-methyltransferase is involved in the synthesis of melatonin by methylating N-acetylserotonin in Arabidopsis. J Pineal Res 57:219-27 (2014) doi:10.1111/jpi.12160
  Muzac I et al. Functional expression of an Arabidopsis cDNA clone encoding a flavonol 3'-O-methyltransferase and characterization of the gene product. Arch Biochem Biophys 375:385-8 (2000) doi:10.1006/abbi.1999.1681
  Gauthier A et al. Characterization of two cDNA clones which encode O-methyltransferases for the methylation of both flavonoid and phenylpropanoid compounds. Arch Biochem Biophys 351:243-9 (1998) PMID:9514654
